Fatty acid biosynthesis in Escherichia coli O9:H4 (strain HS)

Class: Lipid metabolism

Member: Acyl carrier protein, gene acpP (EcHS_A1216), UniProt A7ZZ51
  Location: Cytoplasm
  Function: Carrier of the growing fatty acid chain in fatty acid biosynthesis.
  Evidence for the pathway: by sequence model
Member: 3-hydroxydecanoyl-[acyl-carrier-protein] dehydratase, gene fabA (EcHS_A1063), UniProt A7ZYQ6, EC 4.2.1.59, 5.3.3.14
  a (3R)-hydroxyacyl-[ACP] = a (2E)-enoyl-[ACP] + H2O [RHEA:13097]
  (3R)-hydroxydecanoyl-[ACP] = (2E)-decenoyl-[ACP] + H2O [RHEA:41860]
  (2E)-decenoyl-[ACP] = (3Z)-decenoyl-[ACP] [RHEA:23568]
  Location: Cytoplasm
  Function: Necessary for the introduction of cis unsaturation into fatty acids. Catalyzes the dehydration of (3R)-3-hydroxydecanoyl-ACP to E-(2)-decenoyl-ACP and then its isomerization to Z-(3)-decenoyl-ACP. Can catalyze the dehydratase reaction for beta-hydroxyacyl-ACPs with saturated chain lengths up to 16:0, being most active on intermediate chain length.
  Evidence for the pathway: by sequence model
Member: Beta-ketoacyl-[acyl-carrier-protein] synthase III, gene fabH (EcHS_A1213), UniProt A7ZZ48, EC 2.3.1.180
  malonyl-[ACP] + acetyl-CoA + H(+) = 3-oxobutanoyl-[ACP] + CO2 + CoA [RHEA:12080]
  Location: Cytoplasm
  Evidence for the pathway: by sequence model
